MNXR184837: reaction in the MetaNetX namespace

Reaction: oleanolate (MNXM20060) + 3 Reduced flavin (MNXM728242) + 3 O2 (MNXM735438) = gypsogenate (MNXM726326) + 3 Flavin (MNXM729101) + 4 H2O (WATER)
Not balanced or not checked.
Compounds:
- oleanolate (MNXM20060; chebi:82828), C30H47O3, charge -1, SMILES CC1(C)CC[C@]2(C(=O)[O-])CC[C@]3(C)C(=CC[C@@H]4[C@@]5(C)CC[C@H](O)C(C)(C)[C@@H]5CC[C@]43C)[C@@H]2C1
- Reduced flavin (MNXM728242; seedM:cpd21035), C12H11N4O2*, charge 0, SMILES [*]N1C2=CC(C)=C(C)C=C2NC2C(=O)NC(=O)N=C21
- O2 (MNXM735438; chebi:15379), O2, charge 0, SMILES O=O
- gypsogenate (MNXM726326; chebi:140468), C30H44O5, charge -2, SMILES CC1(C)CC[C@]2(C(=O)[O-])CC[C@]3(C)C(=CC[C@@H]4[C@@]5(C)CC[C@H](O)[C@@](C)(C(=O)[O-])[C@@H]5CC[C@]43C)[C@@H]2C1
- Flavin (MNXM729101; seedM:cpd11630), C12H9N4O2*, charge 0, SMILES [*]N1C2=CC(C)=C(C)C=C2N=C2C(=O)NC(=O)N=C21
- H2O (WATER; mnx:WATER), H2O, charge 0, SMILES [H]O[H]

The same reaction in each source database:
- ModelSEED rxn42880: 3 O2 + Caryophyllin + 3 Reduced flavin = 4 H2O + 4 H+ + 3 Flavin + gypsogenate
